Automatic matches of the figure's words to Homo sapiens gene names (unchecked): LTA, TLR4, TRAF6, MTOR, RELB
Automatic matches of the figure's words to Mus musculus gene names (unchecked): Traf6, Mtor, Relb

Caption: NF-κB signaling pathways with receptors, inhibitors, targets, and other molecules The canonical and non-canonical pathways for NF-κB signaling are mediated by various receptors and signaling molecules, including toll-like receptors (TLR), tumor necrosis factor receptors (TNFR), interleukin-1 receptor (IL-1R), CD40, initiation of B cell activation factor (BAFFR), lymphotoxin β- receptor (LTβR), and receptor activator for nuclear factor kappa B (RANK). The canonical NF-κB pathway involves the inhibition of NF-κB by IκB, which binds to the p50–p65 heterodimer in the cytoplasm and prevents it from entering the nucleus. Activation of BCR, TNFR, and IL-1R receptors initiates adapter protein and signaling kinase responses, leading to activation of the IκB kinase (IKK) complex. Kinases in the IKK complex phosphorylate IκB and lead to its poly-ubiquitination and proteasomal degradation. This allows the p50 and p65-RelA heterodimer (a complex from the NF-κB family) to be released into the nucleus to induce gene expression. In the non-canonical pathway, IKKα is activated by the upstream kinase NF-κB-inducing kinase (NIK), which promotes the processing of p100 into the active RelB-p52 isoform of NF-κB. NIK is downregulated by the expression of TRAF2 and TRAF3, which are negative regulators of non-canonical NF-κB signaling that interact with BIRC2 and BIRC3 []. Unlike the canonical pathway, the non-canonical pathway does not rely on IKKβ or IKKγ (NEMO); it only needs IKKα to phosphorylate the p52 precursor, p100
Paper: NF-κB signaling and its relevance to the treatment of mantle cell lymphoma. Swathi Balaji, et al. J Hematol Oncol. 2018;11:83. PMC6002979, F2
Pathway figure: Canonical and non-canonical NFKB signaling pathways
